Possible Homo sapiens genes, matched automatically to the figure's text: ACP1

Caption: Simplified biosynthetic pathway of fatty acids in plants (based on ): ACC, acetyl-CoA carboxylase; KAS, ketoacyl-ACP synthase; SAD, stearoyl-ACP desaturase; FAD, fatty acid desaturase; PC, phosphatidylcholine.
Paper: Development of a High Oleic Cardoon Cell Culture Platform by SAD Overexpression and RNAi-Mediated FAD2.2 Silencing. Elisa Cappetta, et al. Front Plant Sci. 2022;13:913374. PMC9285897, F1
Pathway figure: Development of a High Oleic Cardoon Cell Culture Platform by SAD Overexpression and RNAi-Mediated FAD2.2 Silencing
